Category: Congestive heart failure
Organism: Homo sapiens
Source: DisGeNet, disease

Members (98):
ACACA, ACE, ACLY, ADIPOQ, ADRA2C, ADRB1, ADRB3, AGT, AGTR1, ALB, APCS, APOC1, ATP1A3, ATP2A1, ATP2A2, AVP, AVPR2, CAT, CCN2, CFD, CIDEA, CRP, CS, CSF2, CSF3, CXCL2, CYBB, EDN1, EDNRA, EDNRB, ELOVL6, EPHX2, FASN, FBLN5, GATM, GCG, GDF15, GHRL, GPX4, GRK2, GSK3B, HIF1A, HMOX1, HSPB1, HTR2B, IFNG, IL1B, IL6, INS, ITGB1
KAT8, MAP2K7, MSTN, NFE2L2, NOS2, NOS3, NOX1, NOX4, NPPA, NPPB, NPR1, NR3C2, NRG1, NRIP1, OLR1, PCK1, PDPK1, PEBP1, PIK3CG, PLAT, POMC, PON1, PPARG, PPARGC1A, PPP1R1A, PRKAR2B, PRL, PTGS1, PTGS2, PTH, RAC1, RBP4, REN, RETN, SERPINE1, SIRT1, SLC9A1, SOD1, SOD2, SOD3, TNF, TNFRSF1A, TNNT2, UCN2, UCP1, VEGFA, VWF, XDH